Ligand: CELSR1
Organism: Homo sapiens
Protein name: Cadherin EGF LAG seven-pass G-type receptor 1

Receptors in cell-cell communication lists:
CHRNA9 (Neuronal acetylcholine receptor subunit alpha-9): listed by NicheNet v1; predicted
DLG4 (MAGUK scaffold protein DLG4): listed by NicheNet v1; predicted
ESR1 (Estrogen receptor): listed by NicheNet v1; predicted
FZD1 (Frizzled-1): listed by NicheNet v1; predicted
HLA-DRA (HLA class II histocompatibility antigen, DR alpha chain): listed by NicheNet v1; predicted
RYK (Inactive tyrosine-protein kinase RYK): listed by NicheNet v1; predicted